# PIGG, phosphatidylinositol glycan anchor biosynthesis, class G (Homo sapiens)

Lipid-related gene in the LIPID MAPS Proteome Database (LMP006740). Gene ID 54872. UniProt Q5H8A4, Q8NCI4, D6RFE8.

Synonyms: GPI7; LAS21; PRO4405; RLGS1930
Map Location: 4p16.3
EC Number: 2.-.-.-
Function: Ethanolamine phosphate transferase involved in glycosylphosphatidylinositol-anchor biosynthesis. Transfers ethanolamine phosphate to the GPI second mannose.
Pathway: Glycolipid biosynthesis; glycosylphosphatidylinositol- anchor biosynthesis.
Similarity: Belongs to the PIGG/PIGN/PIGO family. PIGG subfamily.
Subcellular Location: Endoplasmic reticulum membrane ; Multi-pass membrane protein .
Subunit: Forms a complex with PIGF. PIGF is required to stabilize it. Competes with PIGO for the binding of PIGF.
KEGG pathways: Glycosylphosphatidylinositol(GPI)-anchor biosynthesis
Reactome pathways: Post-translational modification: synthesis of GPI-anchored proteins; Synthesis of glycosylphosphatidylinositol (GPI)
GO function: CP2 mannose-ethanolamine phosphotransferase activity (IDA); phosphotransferase activity, for other substituted phosphate groups (TAS)
GO process: cellular protein metabolic process (TAS); C-terminal protein lipidation (TAS); GPI anchor biosynthetic process (IDA); post-translational protein modification (TAS); preassembly of GPI anchor in ER membrane (TAS)
GO component: endoplasmic reticulum (IDA); endoplasmic reticulum membrane (TAS); integral component of membrane (IEA); membrane (IDA)
Domains: Alkaline phosphatase-like, alpha/beta/alpha; Alkaline-phosphatase-like, core domain; Type I phosphodiesterase/nucleotide pyrophosphatase/phosphate transferase